Gja1
Organism: Mus musculus
Protein name: Gap junction alpha-1 protein

Ligands in cell-cell communication lists:
1. Gja1 (Gap junction alpha-1 protein): listed by Baccin 2020, CellChatDB v2, NeuronChatDB; GAP signalling; cell-cell contact; Gap-junction-protein; membrane ligand; curators' verdict: correct; PMID 32532966, 15094344, 12126230
2. Calcium: listed by MEBOCOST; metabolite channel
3. Gja3 (Gap junction alpha-3 protein): listed by CellChatDB v2; GAP signalling; cell-cell contact; PMID 32532966, 15094344
4. Gjc1 (Gap junction gamma-1 protein): listed by CellChatDB v2; GAP signalling; cell-cell contact; PMID 32532966, 15094344